Stress-activated signalling pathways: high osmolarity test 1 (PW002773)

Organism: Saccharomyces cerevisiae S288C
Source: YMDB

Proteins:
Glycerol-3-phosphate dehydrogenase [NAD+] 1 (GPD1, YDL022W, Q00055); NADPH-dependent methylglyoxal reductase GRE2 (GRE2, YOL151W, Q12068); Protein arginine N-methyltransferase HSL7 (HSL7, YBR133C, P38274); Catalase T (CTT1, YGR088W, P06115); Cyclin-dependent kinase 1 (CDC28, YBR160W, P00546); Cell division control protein 24 (CDC24, YAL041W, P11433); Pheromone receptor transcription factor (MCM1, YMR043W, P11746); General transcriptional corepressor CYC8 (CYC8, YBR112C, P14922); General transcriptional corepressor TUP1 (TUP1, YCR084C, P16649); Cell division control protein 42 (CDC42, YLR229C, P19073); G2/mitotic-specific cyclin-1 (CLB1, YGR108W, P24868); G2/mitotic-specific cyclin-2 (CLB2, YPR119W, P24869); Protein STE50 (STE50, YCL032W, P25344); Tyrosine-protein phosphatase 2 (PTP2, YOR208W, P29461); S-phase entry cyclin-5 (CLB5, YPR120C, P30283); Signaling mucin MSB2 (MSB2, YGR014W, P32334); Mitogen-activated protein kinase HOG1 (HOG1, YLR113W, P32485); S-phase entry cyclin-6 (CLB6, YGR109C, P32943); Mitosis inhibitor protein kinase SWE1 (SWE1, YJL187C, P32944); Zinc finger protein MSN2 (MSN2, YMR037C, P33748); Zinc finger protein MSN4 (MSN4, YKL062W, P33749); Probable serine/threonine-protein kinase HSL1 (HSL1, YKL101W, P34244); Protein phosphatase 2C homolog 1 (PTC1, YDL006W, P35182); Transcription factor SMP1 (SMP1, YBR182C, P38128); Protein SIC1 (SIC1, YLR079W, P38634); Osmosensing histidine protein kinase SLN1 (SLN1, YIL147C, P39928); Tyrosine-protein phosphatase 3 (PTP3, YER075C, P40048); High osmolarity signaling protein SHO1 (SHO1, YER118C, P40073); Signaling mucin HKR1 (HKR1, YDR420W, P41809); Serine/threonine-protein kinase CLA4 (CLA4, YNL298W, P48562); CRE-binding bZIP protein SKO1 (SKO1, YNL167C, Q02100); High-osmolarity-induced transcription protein 1 (HOT1, YMR172W, Q03213); Serine/threonine-protein kinase STE20 (STE20, YHL007C, Q03497); Protein OPY2 (OPY2, YPR075C, Q06810); Osmolarity two-component system protein SSK1 (SSK1, YLR006C, Q07084); Phosphorelay intermediate protein YPD1 (YPD1, YDL235C, Q07688)

Metabolites:
phosphate